One subsystem of iECO26_1355, a genome-scale metabolic model of Escherichia coli O26:H11 str. 11368: 19 reactions and 19 genes.

1. Aspartate kinase, EC 2.7.2.4
   L-Aspartate + ATP ⇌ 4-Phospho-L-aspartate + ADP  (cytosol)
   Genes: thrA or metL or lysC
   Rhea 23779, 23777; KEGG R00480; MetaNetX MNXR96085

2. Aspartate-semialdehyde dehydrogenase, EC 1.2.1.11
   L-Aspartate 4-semialdehyde + Nicotinamide adenine dinucleotide phosphate + Phosphate ⇌ 4-Phospho-L-aspartate + H+ + Nicotinamide adenine dinucleotide phosphate - reduced  (cytosol)
   Genes: asd
   Rhea 24285, 24284; KEGG R02291; MetaNetX MNXR96039

3. L-allo-threonine dehydrogenase, EC 1.1.1.381
   L-Allo-threonine + Nicotinamide adenine dinucleotide phosphate ⇌ L-2-Amino-3-oxobutanoate + H+ + Nicotinamide adenine dinucleotide phosphate - reduced  (cytosol)
   Genes: ydfG
   Rhea 30057, 30058; KEGG R10851; MetaNetX MNXR96121

4. L-2-amino-3-oxobutanoate decarboxylation (spontaneous), EC 1.1.1.381
   L-2-Amino-3-oxobutanoate + H+ → Aminoacetone + CO2  (cytosol)
   Genes: none (spontaneous)
   Rhea 25654, 25655; KEGG R03758; MetaNetX MNXR95851

5. Aminopropanol dehydrogenase reversible, EC 2.3.1.37, 1.1.1.75
   Aminoacetone + H+ + Nicotinamide adenine dinucleotide - reduced ⇌ 1-Aminopropan-2-ol + Nicotinamide adenine dinucleotide  (cytosol)
   Genes: gldA
   Rhea 16520, 16519; KEGG R03759; MetaNetX MNXR95894

6. Homoserine dehydrogenase (NADPH), EC 1.1.1.3
   L-Homoserine + Nicotinamide adenine dinucleotide phosphate ⇌ L-Aspartate 4-semialdehyde + H+ + Nicotinamide adenine dinucleotide phosphate - reduced  (cytosol)
   Genes: metL or thrA
   Rhea 15761, 15764; KEGG R01775; MetaNetX MNXR100734

7. Dihydrodipicolinate synthase
   L-Aspartate 4-semialdehyde + Pyruvate → 2,3-Dihydrodipicolinate + 2 H2O + H+  (cytosol)
   Genes: dapA
   Rhea 14846, 14848; MetaNetX MNXR125801

8. Dihydrodipicolinate reductase (NADPH), EC 1.3.1.26
   2,3-Dihydrodipicolinate + H+ + Nicotinamide adenine dinucleotide phosphate - reduced → Nicotinamide adenine dinucleotide phosphate + 2,3,4,5-Tetrahydrodipicolinate  (cytosol)
   Genes: dapB
   MetaNetX MNXR134418

9. Tetrahydrodipicolinate succinylase, EC 2.3.1.117
   H2O + Succinyl-CoA + 2,3,4,5-Tetrahydrodipicolinate → Coenzyme A + N-Succinyl-2-L-amino-6-oxoheptanedioate  (cytosol)
   Genes: dapD
   Rhea 17325, 17327; KEGG R04365; MetaNetX MNXR104806

10. Succinyldiaminopimelate transaminase, EC 2.6.1.17
   2-Oxoglutarate + N-Succinyl-LL-2,6-diaminoheptanedioate ⇌ L-Glutamate + N-Succinyl-2-L-amino-6-oxoheptanedioate  (cytosol)
   Genes: argD
   Rhea 11960, 11961; KEGG R04475; MetaNetX MNXR104301

11. Homoserine kinase, EC 2.7.1.39
   ATP + L-Homoserine → ADP + H+ + O-Phospho-L-homoserine  (cytosol)
   Genes: thrB
   Rhea 13985, 13987; KEGG R01771; MetaNetX MNXR100737

12. Threonine synthase, EC 4.2.3.1
   H2O + O-Phospho-L-homoserine → Phosphate + L-Threonine  (cytosol)
   Genes: thrC
   Rhea 10842, 10841; KEGG R01466; MetaNetX MNXR104846

13. Threonine aldolase, EC 4.1.2.5, 4.1.2.48
   L-Threonine → Acetaldehyde + Glycine  (cytosol)
   Genes: glyA or ltaE
   Rhea 19625, 19626; KEGG R00751; MetaNetX MNXR104833

14. Succinyl-diaminopimelate desuccinylase, EC 3.5.1.18
   H2O + N-Succinyl-LL-2,6-diaminoheptanedioate → LL-2,6-Diaminoheptanedioate + Succinate  (cytosol)
   Genes: dapE
   Rhea 22611, 22608; KEGG R02734; MetaNetX MNXR104300

15. Diaminopimelate epimerase, EC 5.1.1.7
   LL-2,6-Diaminoheptanedioate ⇌ Meso-2,6-Diaminoheptanedioate  (cytosol)
   Genes: dapF
   Rhea 15396, 15395; KEGG R02735; MetaNetX MNXR97143

16. Diaminopimelate decarboxylase, EC 4.1.1.20
   Meso-2,6-Diaminoheptanedioate + H+ → CO2 + L-Lysine  (cytosol)
   Genes: lysA
   Rhea 15101, 15104; KEGG R00451; MetaNetX MNXR97141

17. Lysine decarboxylase, EC 4.1.1.18
   H+ + L-Lysine → 1,5-Diaminopentane + CO2  (cytosol)
   Genes: ldcC
   Rhea 22353, 22354; KEGG R00462; MetaNetX MNXR101256

18. L-allo-Threonine Aldolase
   L-Allo-threonine → Acetaldehyde + Glycine  (cytosol)
   Genes: glyA or ltaE

19. Phospho-L-threonine phosphatase (periplasmic), EC 3.1.3
   H2O + L-Threonine O-3-phosphate → Phosphate + L-Threonine  (periplasm)
   Genes: aphA
   Rhea 30582, 30580; MetaNetX MNXR103332

Genes: asd, thrA, metL, lysC, gldA, ydfG, dapB, dapA, lysA, dapF, thrB, ldcC, dapE, argD, dapD, glyA, ltaE, thrC, aphA

Subsystem: Threonine and Lysine Metabolism